Reaction: H2O + 1-Alkyl-2-acyl-sn-glycero-3-phosphate <-> Phosphate + 1-Alkyl-2-acylglycerol (SABIO-RK)